Complex: Grh1p/Bug1p complex
Organism: Saccharomyces cerevisiae S288C
Source: CYC2008 curated catalogue

Subunits:
BUG1
GRH1

Method: Affinity Capture-Western
References: PMID 17261844